Organism: Saccharomyces cerevisiae S288C
Source: YMDB

Reactions of these enzymes among the pathway's metabolites:
1. Inositol 1,4,5-trisphosphate + water => ()-Glycerol 1,2-diacetate + 1-phosphatidyl-1D-myo-inositol 4,5-biphosphate; enzyme: 1-phosphatidylinositol-4,5-bisphosphate phosphodiesterase 1 (PLC1)
2. 1-phosphatidyl-1D-myo-inositol 4,5-biphosphate + Adenosine triphosphate => Phosphatidylinositol-3,4,5-trisphosphate + ADP; enzyme: Phosphatidylinositol 4-kinase PIK1 (PIK1)
3. Phosphatidylinositol-3,4,5-trisphosphate + ADP => 1-phosphatidyl-1D-myo-inositol 4,5-biphosphate + Adenosine triphosphate; enzyme: Phosphatidylinositol 4-kinase PIK1 (PIK1)
4. 1-phosphatidyl-1D-myo-inositol 4,5-biphosphate + Adenosine triphosphate => Phosphatidylinositol-3,4,5-trisphosphate + Adenosine diphosphate; enzyme: Phosphatidylinositol 4-kinase PIK1 (PIK1)
5. Phosphatidylinositol-3,4,5-trisphosphate + Adenosine diphosphate => 1-phosphatidyl-1D-myo-inositol 4,5-biphosphate + Adenosine triphosphate; enzyme: Phosphatidylinositol 4-kinase PIK1 (PIK1)
6. water + 1D-myo-inositol 4,5-bisphosphate <=> phosphate + 1-phosphatidyl-1D-myo-inositol 4-phosphate + hydron; enzyme: Inositol-1,4,5-trisphosphate 5-phosphatase 2 (INP52), Inositol-1,4,5-trisphosphate 5-phosphatase 1 (INP51)
7. 1-phosphatidyl-1D-myo-inositol 4-phosphate + Adenosine triphosphate => 1-phosphatidyl-1D-myo-inositol 4,5-biphosphate + ADP; enzyme: 1-phosphatidylinositol-3-phosphate 5-kinase FAB1 (FAB1), Inositol-1,4,5-trisphosphate 5-phosphatase 2 (INP52)
8. 1-phosphatidyl-1D-myo-inositol 4-phosphate + Adenosine triphosphate => 1-phosphatidyl-1D-myo-inositol 4,5-biphosphate + Adenosine diphosphate; enzyme: 1-phosphatidylinositol-3-phosphate 5-kinase FAB1 (FAB1), Inositol-1,4,5-trisphosphate 5-phosphatase 2 (INP52), Vacuole morphology and inheritance protein 14 (VAC14)
9. 1-phosphatidyl-1D-myo-inositol 4-phosphate + water <=> phosphate + 1-Phosphatidyl-D-myo-inositol + hydron; enzyme: Inositol-1,4,5-trisphosphate 5-phosphatase 2 (INP52)
10. Adenosine triphosphate + 1-Phosphatidyl-D-myo-inositol => 1-phosphatidyl-1D-myo-inositol 3-phosphate + ADP; enzyme: Phosphatidylinositol 3-kinase VPS34 (VPS34), Phosphatidylinositol 4-kinase PIK1 (PIK1), Serine/threonine-protein kinase VPS15 (VPS15), Vacuolar protein sorting-associated protein 30 (VPS30)
11. 1-phosphatidyl-1D-myo-inositol 3-phosphate + water <=> phosphate + 1-Phosphatidyl-D-myo-inositol + hydron; enzyme: Inositol-1,4,5-trisphosphate 5-phosphatase 2 (INP52)
12. 1-Phosphatidyl-D-myo-inositol + Adenosine triphosphate => 1-phosphatidyl-1D-myo-inositol 4-phosphate + ADP; enzyme: Phosphatidylinositol 3-kinase VPS34 (VPS34), Phosphatidylinositol 4-kinase PIK1 (PIK1)
13. 1-Phosphatidyl-D-myo-inositol + Adenosine triphosphate => 1-phosphatidyl-1D-myo-inositol 4-phosphate + Adenosine diphosphate; enzyme: Phosphatidylinositol 3-kinase VPS34 (VPS34)
14. 1-Phosphatidyl-D-myo-inositol + Adenosine triphosphate => 1-Phosphatidyl-1D-myo-inositol 3-phosphate + Adenosine diphosphate; enzyme: Phosphatidylinositol 4-kinase PIK1 (PIK1), Serine/threonine-protein kinase VPS15 (VPS15), Vacuolar protein sorting-associated protein 30 (VPS30)
15. 1D-Myo-Inositol 1,3,4,5-tetrakisphosphate + water => Inositol 1,3,4-trisphosphate + phosphate; enzyme: Inositol-1,4,5-trisphosphate 5-phosphatase 1 (INP51)
16. 1D-Myo-Inositol 1,3,4,5-tetrakisphosphate + water => 1D-myo-inositol 1,4-bisphosphate + phosphate; enzyme: Inositol-1,4,5-trisphosphate 5-phosphatase 1 (INP51)
17. Inositol 1,4,5-trisphosphate + water => 1D-myo-inositol 1,4-bisphosphate + phosphate; enzyme: Inositol-1,4,5-trisphosphate 5-phosphatase 1 (INP51)
18. 1D-myo-inositol 1-phosphate + water => Myoinositol + phosphate; enzyme: Inositol monophosphatase 1 (INM1)
19. 1D-myo-inositol 3-phosphate + water => Myoinositol + phosphate; enzyme: Inositol monophosphatase 1 (INM1)
20. D-Myo-inositol 4-phosphate + water => Myoinositol + phosphate; enzyme: Inositol monophosphatase 1 (INM1)
21. D-Myo-inositol 4-phosphate + water => Myoinositol + Phosphoric acid; enzyme: Inositol monophosphatase 1 (INM1)

Proteins:
Phosphatidylinositol 3-kinase VPS34 (VPS34, YLR240W, P22543); 1-phosphatidylinositol-3-phosphate 5-kinase FAB1 (FAB1, YFR019W, P34756); Phosphatidylinositol 4-kinase PIK1 (PIK1, YNL267W, P39104); 1-phosphatidylinositol-4,5-bisphosphate phosphodiesterase 1 (PLC1, YPL268W, P32383); Inositol-1,4,5-trisphosphate 5-phosphatase 2 (INP52, YNL106C, P50942); Inositol-1,4,5-trisphosphate 5-phosphatase 1 (INP51, YIL002C, P40559); Inositol monophosphatase 1 (INM1, YHR046C, P38710); Serine/threonine-protein kinase VPS15 (VPS15, YBR097W, P22219); Vacuolar protein sorting-associated protein 30 (VPS30, YPL120W, Q02948); Vacuole morphology and inheritance protein 14 (VAC14, YLR386W, Q06708)

Metabolites:
1D-Myo-inositol 1,4,5,6-tetrakisphosphate; Adenosine triphosphate; Myoinositol; Pyrophosphate; 1-Phosphatidyl-D-myo-inositol; Inositol 1,4,5-trisphosphate; Calcium(2+); Myo-Inositol hexakisphosphate; (2S,3R)-3-hydroxybutane-1,2,3-tricarboxylic acid; 1D-Myo-Inositol 1,3,4,5-tetrakisphosphate; 1D-myo-inositol 1-phosphate; 1D-myo-inositol 3-phosphate; 1D-myo-inositol 4,5-bisphosphate; Myo-inositol 1-phosphate; 1D-myo-inositol 1,4-bisphosphate; water; phosphate; ADP; Inositol 1,3,4,5,6-pentakisphosphate; Magnesium; Manganese; Inositol 1,3,4-trisphosphate; 1D-Myo-inositol 1,3,4,6-tetrakisphosphate; D-Myo-inositol 4-phosphate; Phosphoric acid; 1-Phosphatidyl-1D-myo-inositol 3-phosphate; Phosphatidylinositol-3,4,5-trisphosphate; 1D-Myo-inositol 3,4-bisphosphate; ()-Glycerol 1,2-diacetate; 1-phosphatidyl-1D-myo-inositol 4-phosphate; 1-phosphatidyl-1D-myo-inositol 4,5-biphosphate

Pathway: Inositol Metabolism (PW002498)